# guanine and guanosine salvage (PW002074)

Organism: Escherichia coli K-12 MG1655
Source: ECMDB

## Reactions of these enzymes among the pathway's metabolites
1. Guanosine + Adenosine triphosphate => Adenosine diphosphate + Hydrogen Ion + Guanosine monophosphate; enzyme: Inosine-guanosine kinase (gsk)
2. Guanine + Phosphoribosyl pyrophosphate => Pyrophosphate + Guanosine monophosphate; enzyme: Xanthine phosphoribosyltransferase (gpt)

## Proteins
Inosine-guanosine kinase (gsk, b0477, P0AEW6); Purine nucleoside phosphorylase deoD-type (deoD, b4384, P0ABP8); Xanthine phosphoribosyltransferase (gpt, b0238, P0A9M5)

## Metabolites
ADP; Adenosine triphosphate; Guanine; Guanosine; Guanosine monophosphate; Hydrogen ion; Phosphate; Phosphoribosyl pyrophosphate; Ribose-1-phosphate